Klhl21 (kelch-like family member 21)
Rattus norvegicus, UbiBrowser, known E3 ligase substrates

E3 family: BTB_3

Substrates (1):
- Aurkb (aurora kinase B): PMID 22199232
